Reaction: H(+) + O2 + NADPH + AM1AL (cyclosporine) = NADP(+) + cyclosporin A metabolite M1A + H2O
Mass and charge balanced.
Compounds:
- H(+) (MNXM1; mnx:PROTON), H, charge 1, SMILES [H+]
- O2 (MNXM735438; chebi:15379), O2, charge 0, SMILES O=O
- NADPH (MNXM738702; chebi:57783), C21H26N7O17P3, charge -4, SMILES NC(=O)C1=CN([C@@H]2O[C@H](COP(=O)([O-])OP(=O)([O-])OC[C@H]3O[C@@H](N4C=NC5=C4N=CN=C5N)[C@H](OP(=O)([O-])[O-])[C@@H]3O)[C@@H](O)[C@H]2O)C=CC1
- AM1AL (cyclosporine) (MNXM744608; biggM:am1alcs), C62H109N11O13, charge 0, SMILES CCC1NC(=O)C(C(O)C(C)C/C=C/C=O)N(C)C(=O)C(C(C)C)N(C)C(=O)C(CC(C)C)N(C)C(=O)C(CC(C)C)N(C)C(=O)C(C)NC(=O)C(C)NC(=O)C(CC(C)C)N(C)C(=O)C(C(C)C)NC(=O)C(CC(C)C)N(C)C(=O)CN(C)C1=O
- NADP(+) (MNXM5; chebi:58349), C21H25N7O17P3, charge -3, SMILES NC(=O)C1=CC=C[N+]([C@@H]2O[C@H](COP(=O)([O-])OP(=O)([O-])OC[C@H]3O[C@@H](N4C=NC5=C4N=CN=C5N)[C@H](OP(=O)([O-])[O-])[C@@H]3O)[C@@H](O)[C@H]2O)=C1
- cyclosporin A metabolite M1A (MNXM744607; chebi:140178), C62H109N11O14, charge 0, SMILES CC[C@@H]1NC(=O)[C@H]([C@H](O)[C@H](C)C/C=C/C(=O)O)N(C)C(=O)[C@H](C(C)C)N(C)C(=O)[C@H](CC(C)C)N(C)C(=O)[C@H](CC(C)C)N(C)C(=O)[C@@H](C)NC(=O)[C@H](C)NC(=O)[C@H](CC(C)C)N(C)C(=O)[C@H](C(C)C)NC(=O)[C@H](CC(C)C)N(C)C(=O)CN(C)C1=O
- H2O (WATER; mnx:WATER), H2O, charge 0, SMILES [H]O[H]

The same reaction in each source database:
- BiGG: H2O H2O + Nicotinamide adenine dinucleotide phosphate + AM1A (cyclosporine) = Nicotinamide adenine dinucleotide phosphate - reduced + O2 O2 + AM1AL (cyclosporine)
- VMH: O2 + Nicotinamide adenine dinucleotide phosphate - reduced + AM1AL (cyclosporine) => Water + Nicotinamide adenine dinucleotide phosphate + AM1A (cyclosporine)

Names: Formation of AM1A-cyclosporine in hepatocytes

Source identifiers: BiGG AM1ACShr, VMH AM1ACShr
MetaNetX MNXR154608
